Curated chemical-gene interactions, Comparative Toxicogenomics Database
Organism: Mus musculus

The compound results in decreased activity of protein:
- Cat, Sod1 (PMID 31199169)

The compound results in increased expression of protein:
- Got1, Gpt (PMID 31199169)

Effects on cell and tissue processes:
- the compound results in increased apoptotic process, in Kidney (PMID 31199169)
- the compound results in increased membrane lipid catabolic process, in Kidney (PMID 31199169)
- the compound results in increased membrane lipid catabolic process, in Liver (PMID 31199169)
- the compound results in increased reactive oxygen species biosynthetic process, in Liver (PMID 31199169)
- the compound results in increased reactive oxygen species biosynthetic process, in Kidney (PMID 31199169)
- the compound results in increased response to oxidative stress, in Liver (PMID 31199169)
- the compound results in increased response to oxidative stress, in Kidney (PMID 31199169)

Compound: buprofezin (MeSH C083997)
